Reaction: 1-hexadecanoyl-2-(9Z,12Z-octadecadienoyl)-sn-glycero-3-phosphocholine (MNXM1107143) = 1-hexadecanoyl-2-(9Z-octadecenoyl)-sn-glycero-3-phosphocholine (MNXM1108429)
Not balanced or not checked.

The same reaction in each source database:
- ModelSEED: 1-Hexadecanoyl-2-(9Z-octadecenoyl)-sn-glycero-3-phosphocholine = 2 H+ + 1-16:0-2-18:2-phosphatidylcholine

Names: RXN-8360.c; RXN-8360.r
EC numbers: 1.14.99.-
Source identifiers: ModelSEED rxn22856, ModelSEED rxn24856
MetaNetX MNXR176399
